Relations of Homo sapiens BAIAP2-DT in Comparative Toxicogenomics Database, through Pathway Commons
Pathway Commons computed the links between genes from records about chemicals. Many just mean that two genes share a chemical or a treatment in the cited papers.

BAIAP2-DT has its expression controlled by NOG [PMID 27188386].
BAIAP2-DT is affected by (+)-catechin [PMID 24763279]; N,N-diethyl-m-toluamide [PMID 28991164]; N-methyl-4-phenylpyridinium [PMID 24810058]; S-(1,2-dichlorovinyl)-L-cysteine [PMID 35811015]; aflatoxin B1 [PMID 27153756, 30157460]; benzo[a]pyrene [PMID 27901495]; dimethylarsinous acid [PMID 23487506]; dorsomorphin [PMID 27188386]; entinostat [PMID 26272509, 27188386]; fipronil [PMID 28991164]; gold molecular entity [PMID 34973136]; lipopolysaccharide [PMID 35811015]; methylmercury chloride [PMID 28001369]; phenylmercury acetate [PMID 27188386]; temozolomide [PMID 31758290]; thimerosal [PMID 27188386]; trichostatin A [PMID 26272509, 27188386]; valproic acid [PMID 24935251, 26272509, 27188386, 28001369, 29154799].